Pathway: (R)-pantothenate biosynthesis
Organism: Escherichia coli (strain K12)

Class: Cofactor biosynthesis

Sub-pathway: (R)-pantoate from 3-methyl-2-oxobutanoate
Step 1 of 2: 3-methyl-2-oxobutanoate hydroxymethyltransferase, gene panB (b0134), UniProt P31057, EC 2.1.2.11
  (6R)-5,10-methylene-5,6,7,8-tetrahydrofolate + 3-methyl-2-oxobutanoate + H2O <=> 2-dehydropantoate + (6S)-5,6,7,8-tetrahydrofolate [RHEA:11824] PMID:6463, PMID:776976
  Cofactors: Mg(2+), Mn(2+), Co(2+), Zn(2+)
  Regulation: Inhibited by isovalerate, pyruvate, 3-methyl-2-butanone, and valine. Partially inhibited by formaldehyde and tetrahydrofolate below or near the KM value. Also inhibited by later intermediates pantoate, pantothenate and coenzyme A.
  Location: Cytoplasm
  Function: Catalyzes the reversible reaction in which hydroxymethyl group from 5,10-methylenetetrahydrofolate is transferred onto alpha-ketoisovalerate to form ketopantoate.
  Evidence for the pathway: curator inference (PMID:6463, PMID:776976)
Step 2 of 2: 2-dehydropantoate 2-reductase, gene panE (b0425), UniProt P0A9J4, EC 1.1.1.169
  (R)-pantoate + NADP(+) = 2-dehydropantoate + NADPH + H(+) [RHEA:16233] PMID:10736170, PMID:11123955
  Location: Cytoplasm
  Evidence for the pathway: curator inference (PMID:10736170)

Sub-pathway: beta-alanine from L-aspartate
Step 1 of 1: Aspartate 1-decarboxylase, gene panD (b0131), UniProt P0A790, EC 4.1.1.11
  L-aspartate + H(+) = beta-alanine + CO2 [RHEA:19497] PMID:6767707
  Cofactors: pyruvate
  Regulation: Inhibited by hydroxylamine, sodium borohydride, D-cycloserine, hydrazine, semicarbazine and succinic dehydrazine (PubMed:6767707). D-serine is a competitive inhibitor (PubMed:6767707). Cleavage and catalytic activity are regulated by PanZ in a coenzyme A (CoA)-dependent fashion (PubMed:23170229, PubMed:25910242).
  Location: Cytoplasm
  Function: Catalyzes the pyruvoyl-dependent decarboxylation of aspartate to produce beta-alanine.

Sub-pathway: (R)-pantothenate from (R)-pantoate and beta-alanine
Step 1 of 1: Pantothenate synthetase, gene panC (b0133), UniProt P31663, EC 6.3.2.1
  (R)-pantoate + beta-alanine + ATP = (R)-pantothenate + AMP + diphosphate + H(+) [RHEA:10912]
  Regulation: Activation requires a combination of a divalent cation, magnesium or manganese, and a monovalent cation, potassium or ammonium. Above the optimum concentration for activation, magnesium and manganese are rather inhibitory. Also activated by 2-mercaptoethanol, dithiothreitol, cysteine and glutathione. Inhibited by divalent cations (mercury, cobalt, zinc, copper, silver), chelating agents (EDTA, EGTA and o-phenanthroline), and analogs of beta-alanine (taurine, gamma-aminobutyrate, gamma-amino-beta-hydroxybutyrate).
  Location: Cytoplasm
  Function: Catalyzes the condensation of pantoate with beta-alanine in an ATP-dependent reaction via a pantoyl-adenylate intermediate.
